TNF-induced NFKB pathway
Proinflammatory Stem Cell Signaling in Cardiac Ischemia. Jeremy L. Herrmann, et al. Antioxid Redox Signal. 2009 Aug;11(8):1883-1896. PMC2872207, F1

TNF-induced NF-κB pathway. Signal activation induces phosphorylation of Iκβ by the IKK complex. Iκβ is then ubiquitinated and degraded in the proteasome. p50:p65 are released and translocate to the nucleus after phosphorylation. Expression of multiple genes is upregulated by p50:p65.

Text mining of the figure suggests these Homo sapiens genes: TNF, TRADD, CCND1
